# N1-(3,4-Dihydroxybenzoyl)-N8-citryl spermidine + Spermidine + ATP <=> N1-(3,4-Dihydroxybenzoyl)-N8,N'8-citryl-bis(spermidine) + AMP + Diphosphate
KEGG reaction R12599

Equation
N1-(3,4-Dihydroxybenzoyl)-N8-citryl spermidine + Spermidine + ATP <=> N1-(3,4-Dihydroxybenzoyl)-N8,N'8-citryl-bis(spermidine) + AMP + Diphosphate

Compounds
* ATP (C00002, C10H16N5O13P3)
* Diphosphate (C00013, H4P2O7)
* AMP (C00020, C10H14N5O7P)
* Spermidine (C00315, C7H19N3)
* N1-(3,4-Dihydroxybenzoyl)-N8-citryl spermidine (C20952, C20H29N3O9)
* N1-(3,4-Dihydroxybenzoyl)-N8,N'8-citryl-bis(spermidine) (C22069, C27H46N6O8)

Pathways
* Biosynthesis of siderophore group nonribosomal peptides (map01053)

Enzymes
* (EC 6.3.2.-)

Orthologs
* 3,4-dihydroxybenzoyl-citryl-spermidine/N-citryl-spermidine--spermidine ligase (asbB, K24109)

Cross-references
* RHEA: 63819

References
* Oves-Costales D et al. Petrobactin biosynthesis: AsbB catalyzes condensation of spermidine with N8-citryl-spermidine and its N1-(3,4-dihydroxybenzoyl) derivative. Chem Commun (Camb) 4034-6 (2008) PMID:18758617
